IPKB analysis of relationships among upregulated genes on silk film topography
The Effect of Micro- and Nanoscale Surface Topographies on Silk on Human Corneal Limbal Epithelial Cell Differentiation. Kai B. Kang, et al. Sci Rep. 2019;9:1507. PMC6365498, F8

IPKB analysis of relationships among upregulated genes on silk film topography. (1) Cell surface integrin receptors sense biophysical cues provided by surface topographical patterns on silk (blue texts) which leads the the activation of key regulators of actin remodeling and recruitment of focal adhesion kinase (dark black text). (2) FAK then induces the activation of RAS superfamily of small GTPases (red texts), (3) leading to the activation of NOTCH signaling pathway (green texts) and (4) ERK/MAPK (extracellular signal-regulated kinases/mitogen-activated protein kinases) signaling pathway (purple texts). (5) The activation of these pathways leads to transcriptional changes (grey texts) related to cell proliferation and differentiation.

Text mining of the figure suggests these Homo sapiens genes: JAG2, PSEN1, NUMB, NOTCH1, PPP2R1A, CRK, PRKCE, FLNA, MKNK2, FLNB, STAT3, DTX2, HEY2
